# BOL2-GRX4 iron-sulfur cluster assembly complex
Organism: Saccharomyces cerevisiae S288C
Complex Portal accession: CPX-6865
Also called: BOL2-GRX4 Fe-S cluster assembly complex; Monothiol iron-sulfur assembly complex, BOL2-GRX4; Class II iron-sulfur assembly complex, BOL2-GRX4
Assembly: Heterodimer

Reversibly binds [2Fe-2S] clusters and appears to play a role in Fe-S cluster assembly and trafficking, and in transferring an intact [2Fe-2S] cluster to an apo acceptor protein. Active in the nucleo-cytoplasmic compartments.

Properties: [2Fe-2S]-bridged heterocomplex with GRX4 providing two Cys ligands from the Cys-Gly-Phe-Ser (CGSF) active site and one glutathione molecule. BOL2 provides an invariant His which serves as a cluster ligand.

Gene Ontology: cytoplasm (GO:0005737); iron-sulfur cluster assembly complex (GO:1990229); iron-sulfur cluster assembly (GO:0016226); nucleus (GO:0005634); intracellular iron ion homeostasis (GO:0006879)

Components:
1. glutathione (CHEBI:16856), 1 copy
2. di-mu-sulfido-diiron(2+) (CHEBI:33737), 1 copy
3. GRX4 (Monothiol glutaredoxin-4, UniProt P32642), 1 copy
4. BOL2 (BolA-like protein 2, UniProt P53082), 1 copy

Evidence: biological system reconstruction evidence based on paralogy evidence used in manual assertion (ECO:0005546)
References: PMID 32910989, PMID 19715344, PMID 27951647